MNXR169899: reaction in the MetaNetX namespace

Reaction: a fatty acid + an L-alpha-amino acid = an N-acyl-L-amino acid + H2O
Not balanced or not checked.
Compounds:
- a fatty acid (MNXM1371144; chebi:28868), CO2*, charge -1, SMILES [*]C(=O)[O-]
- an L-alpha-amino acid (MNXM381; chebi:59869), C2H4NO2*, charge 0, SMILES [*][C@H]([NH3+])C(=O)[O-]
- an N-acyl-L-amino acid (MNXM5839; chebi:59874), C3H2NO3*2, charge -1, SMILES [*]C(=O)N[C@@H]([*])C(=O)[O-]
- H2O (WATER; mnx:WATER), H2O, charge 0, SMILES [H]O[H]

The same reaction in each source database:
- Rhea 52628: an N-fatty-acyl-L-alpha-amino acid + H2O = an L-alpha-amino acid + a fatty acid
